MNXR120507: reaction in the MetaNetX namespace

Reaction: 2 NAD(P) + dimeric 9-hydroxyrubrofusarin = 2 NAD(P)H + aurofusarin
Not balanced or not checked.
Compounds:
- NAD(P) (MNXM137; metacycM:NAD-P-OR-NOP), C21H25N7O14P2*, charge -1, SMILES [*]O[C@@H]1[C@H](O)[C@@H](COP(=O)([O-])OP(=O)([O-])OC[C@H]2O[C@@H]([N+]3=CC=CC(C(N)=O)=C3)[C@H](O)[C@@H]2O)O[C@H]1N1C=NC2=C(N)N=CN=C21
- dimeric 9-hydroxyrubrofusarin (MNXM164733; metacycM:CPD-18244), C30H22O12, charge 0, SMILES COC1=C(O)C2=CC3=C(C(=O)C=C(C)O3)C(O)=C2C(O)=C1C1=C(O)C2=C(O)C3=C(C=C2C(O)=C1OC)OC(C)=CC3=O
- NAD(P)H (MNXM162231; metacycM:NADH-P-OR-NOP), C21H26N7O14P2*, charge -2, SMILES [*]O[C@@H]1[C@H](O)[C@@H](COP(=O)([O-])OP(=O)([O-])OC[C@H]2O[C@@H](N3C=CCC(C(N)=O)=C3)[C@H](O)[C@@H]2O)O[C@H]1N1C=NC2=C1N=CN=C2N
- aurofusarin (MNXM164572; chebi:177751), C30H18O12, charge 0, SMILES COC1=C(C2=C(OC)C(=O)C3=CC4=C(C(=O)C=C(C)O4)C(O)=C3C2=O)C(=O)C2=C(O)C3=C(C=C2C1=O)OC(C)=CC3=O
EC numbers: 1.1.1

The same reaction in each source database:
- MetaCyc RXN-16926: dimeric 9-hydroxyrubrofusarin + 2 NAD(P)+ => aurofusarin + 2 NAD(P)H + 2 H+
- ModelSEED rxn42105: 2 NAD-P-OR-NOP + dimeric 9-hydroxyrubrofusarin = 3 H+ + 2 NADH-P-OR-NOP + 5-hydroxy-7-(5-hydroxy-8-methoxy-2-methyl-4,6,9-trioxobenzo[g]chromen-7-yl)-8-methoxy-2-methylbenzo[g]chromene-4,6,9-trione
